Carbohydrate and protein metabolisms
The Dark That Matters: Long Non-coding RNAs as Master Regulators of Cellular Metabolism in Non-communicable Diseases. Alessia Mongelli, et al. Front Physiol. 2019;10:369. PMC6539782, F1

Carbohydrate and protein metabolisms. Red: lncRNAs; green: proteins; blue: transcriptor factors; brown: nuclear receptors. PPARγ promoter binds directly Ftx increasing the transcription. PPARγ is phosphorylated through AMPK pathway and it enhances the transcription of leptin, tumor necrosis factor α (TNFα), glucose channel 4 (GLUT4) and pyruvate dehydrogenase kinase 1 (PDK1). In turn, AMPK activity is enhanced by the binding to NBR2. H19 influences the transcription of pyruvate kinase M2 probably by the inhibition of PKM2 miRNAs, however, more studies are necessary to elucidate the molecular mechanism. The glucocorticoid receptor (GR) is blocked by Gas5 which interacts to GR DNA binding domain resulting in an inhibition of 6-phosphoglucanase (G6Pase) and phosphoenolpyruvate carboxykinase (PFKFB2). LINC00092 stabilizes phosphofructo-2-kinase/fructose-2,6-phosphatase 2 (PFKFB2) mRNA allowing its synthesis. LINC00116 encodes the microprotein mitoregulin (Mtln) which acts into mitochondrial inner membrane increasing the formation of supercomplexes, calcium intake and reducing ROS formation. The alteration of LINC00116 generate dysfunctional of low levels of Mtln. As-SLC7A11 binds SLC7A11 mRNA inhibiting the translation of cysteine/glutamine transporter, meanwhile plasmacytoma variant translocation 1 (PVT1) enhance the synthesis of AA transporter through the binding of miR-126 which is a suppressor of SCL7A5 mRNA.

Automatic matches of the figure's words to Homo sapiens gene names (unchecked): NBR2, PDK1, SIRT1, H19, FTX, EGR1, PFKFB2, GAS5, SLC7A11, PVT1
